(R)-N(6)-lipoyl-L-lysyl-[dihydrolipoyllysine-residue succinyltransferase] (cpd42013) in ModelSEED biochemistry

Consumed in:
- 2-Oxoglutarate + H+ + (R)-N(6)-lipoyl-L-lysyl-[dihydrolipoyllysine-residue succinyltransferase] <=> CO2 + (R)-N(6)-(S(8)-succinyldihydrolipoyl)-L-lysyl-[dihydrolipoyllysine-residue succinyltransferase] (rxn48738)
- H+ + 2-Oxoadipate + (R)-N(6)-lipoyl-L-lysyl-[dihydrolipoyllysine-residue succinyltransferase] <=> CO2 + (R)-N6-(S8-glutaryldihydrolipoyl)-L-lysyl-[dihydrolipoyllysine-residue succinyltransferase] (rxn56740)